# NKX3-1
Type: protein
Organism: Homo sapiens
Identifier: Q99801
Protein name: Homeobox protein Nkx-3.1

Curated causal relations that act on it:
1. PTEN (Phosphatidylinositol 3,4,5-trisphosphate 3-phosphatase and dual-specificity protein phosphatase PTEN) stabilizes NKX3-1 by dephosphorylation at Thr179 (FQNRRYKtKRKQLSS).
  Evidence (PMID 31213464; Homo sapiens): Loss of PTEN Accelerates NKX3.1 Degradation to Promote Prostate Cancer Progression. PTEN was also able to dephosphorylate NKX3.1 at threonine 179, a target of protein kinase C, but not threonine residues 89 and 93, targeted by casein kinase 2 .
2. CSNK2A2 (Casein kinase II subunit alpha') up-regulates NKX3-1 by phosphorylation at Thr89 (AAPEEAEtLAETEPE), Thr93 (EAETLAEtEPERHLG).
  Evidence (PMID 16581776; Homo sapiens, prostate gland cancer cell): In vitro kinase assays followed by mass spectrometric analyses demonstrated that ck2 phosphorylated recombinant nkx3.1 on thr89 and thr93. We have also determined that nkx3.1 is degraded primarily through a proteasomal pathway, suggesting that phosphorylation by ck2 protects nkx3.1 from degradation.
3. PRKCA (Protein kinase C alpha type) up-regulates NKX3-1 by phosphorylation at Ser48 (RQGGRTSsQRQRDPE).
  Evidence (PMID 11980664; Homo sapiens, prostate gland cancer cell): Phosphorylation of wild-type nkx3.1 decreased the apparent binding affinity of the protein for the consensus sequence by 3-fold relative to the nonphosphorylated protein (fig. 3) _ .
4. AR (Androgen receptor) increases the expression of NKX3-1 by transcriptional regulation.
  Evidence (PMID 16697957; Homo sapiens): Whereas androgen receptor (AR) positively regulates NKX3.1 expression, NKX3.1 negatively modulates AR transcription and consequently the AR-associated signaling events.
5. ATM (Serine-protein kinase ATM) destabilizes NKX3-1 by phosphorylation at Thr134 (SRAAFSHtQVIELER), Thr166 (KNLKLTEtQVKIWFQ).
  Evidence (PMID 23890999; Homo sapiens, HEK-293T cell): ATM phosphorylates NKX3.1 on T166 and then T134, resulting in NKX3.1 ubiquitination and degradation resulting from an apparent regulatory interaction.
6. ATM (Serine-protein kinase ATM) down-regulates the quantity of NKX3-1 by phosphorylation.
  Evidence (PMID 23890999; Homo sapiens): ATM, bound to the NKX3.1 homeodomain, phosphorylates NKX3.1, leading to ubiquitination and degradation. The suggestion that NKX3.1 was a substrate for ATM and that NKX3.1 (serine 1981 and three other)Q phosphorylation led to NKX3.1 degradation implied that ATM and NKX3.1 are involved in a regulatory loop wherein NKX3.1 activates ATM, which in turn phosphorylates NKX3.1, leading to its degradation.
7. DYRK1B (Dual specificity tyrosine-phosphorylation-regulated kinase 1B) destabilizes NKX3-1 by phosphorylation at Ser185 (KTKRKQLsSELGDLE).
  Evidence (PMID 25777618; Homo sapiens): In addition, an in vitro kinase assay showed that DYRK1B phosphorylated NKX3.1 at serine 185, a residue critical for NKX3.1 steady-state turnover.
8. LIMK2 (LIM domain kinase 2) down-regulates the activity of NKX3-1 by phosphorylation at Ser185 (KTKRKQLsSELGDLE).
  Evidence (PMID 34066036; Homo sapiens): LIMK2 also downregulates NKX3.1 mRNA levels. While WT-NKX3.1 was efficiently phosphorylated, the S185A mutant showed no phosphorylation ( xref A), confirming that LIMK2 only phosphorylates the S185 site in NKX3.1.
9. ERG (Transcriptional regulator ERG) represses the expression of NKX3-1 by transcriptional regulation (indirect).
  Evidence (PMID 25277175; Homo sapiens): Increased expression of ERG or other ETS factors under control of androgen responsive promoter (TMPRSS2) is an inevitable consequence of the fusion events, and it activates transcriptional program that contributes to oncogenesis by upregulating expression of, among others, MYC, EZH2 and SOX9 and repressing NKX3.